Organism: Homo sapiens
Source: TRRUST v2
Content: regulatory links found by sentence-based text mining and checked by hand

Targets, direction not stated (2):
- CFLAR (CASP8 and FADD like apoptosis regulator): PMID 17193921
- FADD (Fas associated via death domain): PMID 17193921

Transcription factor: DEDD (death effector domain containing)
